Pathway figure: Physiology and immunology of the cholinergic antiinflammatory pathway
Paper: Physiology and immunology of the cholinergic antiinflammatory pathway. Kevin J. Tracey. J Clin Invest. 2007 Feb 1;117(2):289-296. PMC1783813, F3
Text mining of the figure suggests these Homo sapiens genes: TNF, TLR4, CD14, HMGB1

Caption: Cholinergic signals derived from vagus nerve stimulation inhibit the release of TNF, IL-1, HMGB1, and other cytokines by transducing a cellular signal that inhibits the nuclear activity of NF-κB. TNFR, TNF receptor. Modified with permission from Nature Medicine ().
